A compound

Properties:
Formula: C18H22
Exact mass: 238.1722
Mol weight: 238.37

Name of this compound: Lignan
KEGG compound C22579

Comment:
Generic compound
The parent structure lignane is shown here.

Cross-references:
PubChem: 497619938
